SPC42 (SGD:S000001525)
Organism: Saccharomyces cerevisiae S288C
Type: Gene Ontology causal activity model

Annotated activities:
- SPC42 acts in spindle pole body duplication [mutant phenotype: PMID 9153752]
- SPC42 has structural constituent of cytoskeleton [mutant phenotype: PMID 9215630]
Other statements:
- SPC42 (located in central plaque of spindle pole body) [direct assay: PMID 9215630]
- SPC42 (located in intermediate layer of spindle pole body) [direct assay: PMID 9215630]